Protein: Cyth1 (cytohesin 1)
Species: Rattus norvegicus
Database: PhosphoSitePlus regulatory sites
Protein type: GEF; GEF, ARF; Motility/polarity/chemotaxis
UniProt: P97694

Modified sites with a known effect (1):
- Y382 phosphorylation: AISRDPFyEMLAARK | function: activity, induced | note: myelination | PMID 23012656
